Identification of the Key Genes Associated with Different Hair Types in the Inner Mongolia Cashmere Goat
Identification of the Key Genes Associated with Different Hair Types in the Inner Mongolia Cashmere Goat. Gao Gong, et al. Animals (Basel). 2022 Jun;12(11):1456. PMC9179306, F5

Gene coexpression network in the magenta module. The genes framed in red are the genes of the intermediate filaments (GO:0005882), the genes framed in yellow are arginine and proline metabolism (chx00330), the genes framed in green are the MAPK signaling pathway (chx04010), and the genes with a yellow background are the candidate genes.

Candidate Homo sapiens genes, from OCR of the figure and alias matching: CRNN, DUSP14, TGM3, ZRANB1, TGM7, TCHH, MALL, LAP3, ASL, HMOX1, IVL, PPIF, PPP1R15A, KRT74, KRT27, KRT25, KRT39, KRTAP11-1, KRT9, KRTAP3-1, FGF22, FGF21, PLCD1, PRR9, PSORS1C2, FABP9, GPRC5D, OTUB2, LRRC15
